E3 ubiquitin ligase: Btrc (beta-transducin repeat containing protein)
Species: Mus musculus
Database: UbiBrowser, known E3 ligase substrates
Description: E3 family: F-box

Substrates (17):
- Dlg1 (discs large MAGUK scaffold protein 1): PMID 22199232
- Ctnnb1 (catenin beta 1): PMID 22199232
- Nfkbib (nuclear factor of kappa light polypeptide gene enhancer in B cells inhibitor, beta): PMID 22199232
- Smad3 (SMAD family member 3): PMID 22199232
- Nfkb2 (nuclear factor of kappa light polypeptide gene enhancer in B cells 2, p49/p100): PMID 22199232
- Snai1 (snail family zinc finger 1): PMID 22199232
- Plk4 (polo like kinase 4): PMID 22199232
- Smad4 (SMAD family member 4): PMID 22199232
- Mdm2 (MDM2 proto-oncogene): PMID 22199232
- Nfkb1 (nuclear factor of kappa light polypeptide gene enhancer in B cells 1, p105): PMID 22199232
- Lpcat1 (lysophosphatidylcholine acyltransferase 1): PMID 22199232
- Cdc25a (cell division cycle 25A): PMID 22199232
- Fbxo5 (F-box protein 5): PMID 22199232
- Nfkbie (nuclear factor of kappa light polypeptide gene enhancer in B cells inhibitor, epsilon): PMID 22199232
- Atf4 (activating transcription factor 4): PMID 22199232
- Cd4 (CD4 antigen): PMID 22199232
- Nfkbia (nuclear factor of kappa light polypeptide gene enhancer in B cells inhibitor, alpha): PMID 22199232
